Activation of the canonical mTORC1 signaling via non-catalytic deubiquitination of RPTOR by OTUB1 (Human)
Organism: Homo sapiens
Type: Gene Ontology causal activity model

Activities:
1. protein tyrosine kinase activity, enabled by SRMS [direct assay: PMID 35927303]
   input: OTUB1 [PMID 35927303]
   part of: positive regulation of TORC1 signaling [PMID 35927303]
   directly positively regulates (+) step 3 (OTUB1 ubiquitin-protein transferase inhibitor activity) [direct assay: PMID 35927303]

2. protein tyrosine kinase activity, enabled by SRC [direct assay: PMID 35927303]
   input: OTUB1 [PMID 35927303]
   part of: positive regulation of TORC1 signaling [PMID 35927303]
   directly positively regulates (+) step 3 (OTUB1 ubiquitin-protein transferase inhibitor activity) [direct assay: PMID 35927303]

3. ubiquitin-protein transferase inhibitor activity, enabled by OTUB1 [direct assay: PMID 35927303]
   input: UBE2N [PMID 35927303]; UBE2W [PMID 35927303]; UBE2D1 [PMID 35927303]
   part of: protein deubiquitination (part of positive regulation of TORC1 signaling) [PMID 35927303]
   directly negatively regulates (-) step 6 (UBE2D1 ubiquitin conjugating enzyme activity) [direct assay: PMID 35927303]; step 5 (UBE2W ubiquitin conjugating enzyme activity) [direct assay: PMID 35927303]; step 4 (UBE2N ubiquitin conjugating enzyme activity) [direct assay: PMID 35927303]

4. ubiquitin conjugating enzyme activity, enabled by UBE2N [direct assay: PMID 35927303]
   input: RPTOR [PMID 35927303]
   part of: proteasome-mediated ubiquitin-dependent protein catabolic process (part of negative regulation of TORC1 signaling) [PMID 35927303]
   indirectly negatively regulates (-) step 7 (RPTOR enzyme-substrate adaptor activity) [direct assay: PMID 35927303]

5. ubiquitin conjugating enzyme activity, enabled by UBE2W [direct assay: PMID 35927303]
   input: RPTOR [PMID 35927303]
   part of: proteasome-mediated ubiquitin-dependent protein catabolic process (part of negative regulation of TORC1 signaling) [PMID 35927303]
   indirectly negatively regulates (-) step 7 (RPTOR enzyme-substrate adaptor activity) [direct assay: PMID 35927303]

6. ubiquitin conjugating enzyme activity, enabled by UBE2D1 [direct assay: PMID 35927303]
   input: RPTOR [PMID 35927303]
   part of: proteasome-mediated ubiquitin-dependent protein catabolic process (part of negative regulation of TORC1 signaling) [PMID 35927303]
   indirectly negatively regulates (-) step 7 (RPTOR enzyme-substrate adaptor activity) [direct assay: PMID 35927303]

7. enzyme-substrate adaptor activity, enabled by RPTOR [direct assay: PMID 12747827]
   occurs in: lysosomal membrane [PMID 31601764]
   part of: TORC1 signaling (part of cellular response to nutrient levels) [PMID 12747827]
   directly positively regulates (+) step 8 (MTOR protein serine/threonine kinase activity) [direct assay: PMID 12747827]

8. protein serine/threonine kinase activity, enabled by MTOR [direct assay: PMID 29750193]
   occurs in: lysosomal membrane [PMID 30956113]
   part of: TORC1 signaling (part of cellular response to nutrient levels) [PMID 29750193]

Gene products: MTOR, OTUB1, RPTOR, SRC, SRMS, UBE2D1, UBE2N, UBE2W